Reaction: O2 + 2-Oxoglutarate + Protein lysine <-> H2O + CO2 + Succinate + 5-Hydroxy-L-lysine (SABIO-RK)

Homo sapiens: With 2-oxoglutarate as one donor, and incorporation of one atom of oxygen into each donor (EC 1.14.11), JMJD6 (Q6NYC1). Source: Crystal structure of the 2-oxoglutarate- and Fe(II)-dependent lysyl hydroxylase JMJD6 (PMID 20684070).
  - O2 + 2-Oxoglutarate + Protein lysine => H2O + Succinate + 5-Hydroxy-L-lysine + CO2; cofactor Fe2+; recombinant; pH 7.5, 37 °C; Km(2-Oxoglutarate) 3.937e-05 M, concentration(Fe2+) 0.0004 M, concentration(2-Oxoglutarate) 0 to 0.001 M, concentration(unknown compound) 2e-05 M, concentration(Protein lysine) 0.0001 M